Pathway: phosphatidylethanolamine biosynthesis
Organism: Aromatoleum aromaticum (strain DSM 19018 / LMG 30748 / EbN1) (Azoarcus sp. (strain EbN1))

Class: Phospholipid metabolism

Sub-pathway: phosphatidylethanolamine from CDP-diacylglycerol
Step 2 of 2: Phosphatidylserine decarboxylase proenzyme, gene psd (AZOSEA40460), UniProt Q5NXP3, EC 4.1.1.65
  a 1,2-diacyl-sn-glycero-3-phospho-L-serine + H(+) = a 1,2-diacyl-sn-glycero-3-phosphoethanolamine + CO2 [RHEA:20828]
  Cofactors: pyruvate
  Location: Cell membrane; Peripheral membrane protein
  Function: Catalyzes the formation of phosphatidylethanolamine (PtdEtn) from phosphatidylserine (PtdSer).
  Evidence for the pathway: by sequence model
